Relations of Homo sapiens BRD9 in Comparative Toxicogenomics Database, through Pathway Commons
Gene-to-gene relations here were derived automatically, often by joining two papers through a shared chemical. They need not mean that one gene acts on the other.

BRD9 has its expression controlled by INS [PMID 28628672].
BRD9 is affected by 3-isobutyl-1-methyl-7H-xanthine [PMID 28628672]; FR900359 [PMID 37730182]; N(alpha)-methyl-L-tryptophan [PMID 31054353]; Resveratrol [PMID 23557933]; all-trans-retinoic acid [PMID 33167477]; aristolochic acid A [PMID 33212167]; bisphenol A [PMID 33376534]; bisphenol F [PMID 28628672]; caffeine [PMID 35688186]; coumarin [PMID 35688186]; cyclosporin A [PMID 25562108]; dexamethasone [PMID 28628672]; indometacin [PMID 28628672]; valproic acid [PMID 29154799].